Curated chemical-gene interactions, Comparative Toxicogenomics Database
Organism: organism not stated

Interactions in context:
- [the compound binds to Copper] which results in increased degradation of APP protein modified form (PMID 17680773)
- [the compound binds to Zinc] which results in increased degradation of APP protein modified form (PMID 17680773)
- pyrazolanthrone inhibits the reaction [[the compound binds to Copper] which results in increased degradation of APP protein modified form] (PMID 17680773)
- N-(2(R)-2-(hydroxamidocarbonylmethyl)-4-methylpentanoyl)-L-tryptophan methylamide inhibits the reaction [[the compound binds to Copper] which results in increased degradation of MMP2 protein modified form] (PMID 17680773)
- [the compound binds to Copper] which results in increased activity of MMP2 protein (PMID 17680773)

Compound: Oxyquinoline (MeSH D015125)
